Regulation of dopaminergic neuron differentiation enabled by hrh1 Drer
Organism: Danio rerio
Type: Gene Ontology causal activity model
Gene products: hrh1

Activities:
1. activity of hrh1 [PMID 37474883]
   is causally upstream of or within regulation of dopaminergic neuron differentiation [PMID 37474883]

2. activity of hrh1 [PMID 37474883]
   is causally upstream of or within social behavior [PMID 37474883]